indol (cpd00359) in ModelSEED biochemistry

formula C8H7N, charge 0, mass 117.0; SMILES c1ccc2[nH]ccc2c1; InChIKey SIKJAQJRHWYJAI-UHFFFAOYSA-N

Synonyms: 1H-indole; 2,3-Benzopyrrole; INDOLE; Indole; indole

KEGG C00463; MetaCyc INDOLE; ChEBI 16881; BiGG indole

Formed in:
- H2O + L-Tryptophan <=> NH3 + Pyruvate + indol (rxn00473, EC 4.1.99.1)
- Indoleglycerol phosphate <=> Glyceraldehyde3-phosphate + indol (rxn01682, EC 4.1.2.8, 4.2.1.20)
- H+ [inside] + indol [inside] <=> H+ [outside] + indol [outside] (rxn08750)
- indol [inside] <=> indol [outside] (rxn08751)
- H+ + Indole-3-carboxylate => CO2 + indol (rxn16330, EC 4.1.1.92)
- C'-(3-Indolyl)-glycerol 3-phosphate <=> H+ + Glyceraldehyde3-phosphate + indol (rxn30067, EC 4.2.1.20)
- Indoleacetate => ADP + indol (rxn31732, EC 2.5.1.-)
Consumed in:
- L-Serine + indol => H2O + L-Tryptophan (rxn00474, EC 4.2.1.122, 4.2.1.20)
- O2 + indol => 2-Formylaminobenzaldehyde (rxn01680, EC 1.13.11.17)
- O2 + 2 H+ + indol => H2O + Indoxyl (rxn01681, EC 1.14.16.-)
- NADPH + O2 + H+ + indol => H2O + NADP + Indolin-2-one (rxn05113, EC 1.14.13.137)
- NADPH + O2 + H+ + indol => H2O + NADP + Indoxyl (rxn11560, EC 1.14.16.-)
- indol => Indoleacetate (rxn15765, EC 2.5.1.-)
- Acetate + indol <=> 2 H+ + Indoleacetate (rxn23703)
- O2 + H+ + indol + NADH-P-OR-NOP <=> H2O + Indolin-2-one + NAD-P-OR-NOP (rxn24186, EC 1.14.13.137)
- 2 NADH + O2 + indol => 2 NAD + cis-indole-2,3-dihydrodiol (rxn25857)
- Glycerol-3-phosphate + indol => 2 H+ + Indoleglycerol phosphate (rxn28251)
- indol + DL-Glyceryl 1-phosphate => 2 H+ + Indoleglycerol phosphate (rxn30790)
- NADH + O2 + H+ + indol => H2O + NAD + Indolin-2-one (rxn37271, EC 1.14.13.137)
- H2O2 + indol => H2O + 1,2-dihydro-3H-indol-3-one (rxn40852, EC 1.11.2.M1)
- indol + Dehydroalanine => L-Tryptophan (rxn41531)
- O2 + indol + Reduced flavin <=> H2O + H+ + Indolin-2-one + Flavin (rxn43876, EC 1.14.14.153)
- NADH + O2 + H+ + indol => H2O + NAD + Indoxyl (rxn43926)
- NADH + O2 + H+ + indol => NAD + cis-indole-2,3-dihydrodiol (rxn44294)
- Acetate + indol + Acceptor <=> Indoleacetate + Donor-H2 (rxn45779)
- O2 + indol + Reduced flavin <=> H2O + H+ + Indoxyl + Flavin (rxn47243)
- H2O2 + indol => H2O + Indolin-2-one (rxn47545)
- O2 + indol + reduced [NADPH--hemoprotein reductase] <=> H2O + H+ + Indolin-2-one + oxidized [NADPH--hemoprotein reductase] (rxn50034)